methylphosphonate degradation I (MetaCyc pathway; reactions matched in BKMS-react)

- alpha-D-ribose 1-methylphosphonate 5-triphosphate synthase (EC 2.7.8.37) [Escherichia coli K-12 phnG, phnH, phnI, phnL]: ATP + methylphosphonate = alpha-D-ribose 1-methylphosphonate 5-triphosphate + adenine
   note: natural substrates
   ids: MetaCyc RXN0-6732; SABIO-RK 15581; BRENDA BR50314
- phosphoribosyl 1,2-cyclic phosphate phosphodiesterase (EC 3.1.4.55) [Escherichia coli K-12 phnP]: 5-phospho-alpha-D-ribose 1,2-cyclic phosphate + H2O = alpha-D-ribose 1,5-bisphosphate
   note: natural substrates
   ids: MetaCyc RXN0-6710; BRENDA BR50442
- alpha-D-ribose 1-methylphosphonate 5-phosphate C-P-lyase (EC 4.7.1.1) [Escherichia coli K-12 phnJ]: alpha-D-Ribose 1-methylphosphonate 5-phosphate + S-Adenosyl-L-methionine + Reduced acceptor <=> alpha-D-Ribose 1,2-cyclic phosphate 5-phosphate + Methane + L-Methionine + 5'-Deoxyadenosine + Acceptor
   note: natural substrates, generic
   ids: MetaCyc RXN0-6734
- alpha-D-ribose 1-methylphosphonate 5-triphosphate diphosphatase (EC 3.6.1.63) [Escherichia coli K-12 phnM]: alpha-D-ribose 1-methylphosphonate 5-triphosphate + H2O = alpha-D-ribose 1-methylphosphonate 5-phosphate + diphosphate
   note: natural substrates
   ids: MetaCyc RXN0-6733; SABIO-RK 15579; BRENDA BR50324
Gene names in square brackets are Swiss-Prot proteins with that EC number.